D-fructose-1,6-bisphosphate (cpd00290) in ModelSEED biochemistry

formula C6H10O12P2, charge -4, mass 338.0; SMILES O=P([O-])([O-])OC[C@H]1OC(O)(COP(=O)([O-])[O-])[C@@H](O)[C@@H]1O; InChIKey RNBGYGVWRKECFJ-VRPWFDPXSA-J

Synonyms: D-Fructose 1,6-bisphosphate; D-Fructose1-6-bisphosphate

KEGG C00354; BiGG fdp

Formed in:
- ATP + D-fructose-6-phosphate <=> ADP + H+ + D-fructose-1,6-bisphosphate (rxn00545, EC 2.7.1.11)
- PPi + D-fructose-6-phosphate <=> Phosphate + H+ + D-fructose-1,6-bisphosphate (rxn00551, EC 2.7.1.90)
- CTP + D-fructose-6-phosphate <=> H+ + CDP + D-fructose-1,6-bisphosphate (rxn00554, EC 2.7.1.11)
- UTP + D-fructose-6-phosphate <=> UDP + H+ + D-fructose-1,6-bisphosphate (rxn00556, EC 2.7.1.11)
- ITP + D-fructose-6-phosphate <=> H+ + IDP + D-fructose-1,6-bisphosphate (rxn00557, EC 2.7.1.11)
- ATP + D-fructose-1-phosphate <=> ADP + H+ + D-fructose-1,6-bisphosphate (rxn01492, EC 2.7.1.56)
- ADP + D-fructose-6-phosphate <=> AMP + H+ + D-fructose-1,6-bisphosphate (rxn04043, EC 2.7.1.146)
- 3-Phosphoglycerate => D-fructose-1,6-bisphosphate (rxn15965)
- ATP + D-fructose-6-phosphate => 3 ADP + D-fructose-1,6-bisphosphate (rxn31649, EC 2.7.1.11)
- PPi + D-fructose-6-phosphate => ADP + Phosphate + D-fructose-1,6-bisphosphate (rxn31651, EC 2.7.1.90)
- UTP + D-fructose-6-phosphate => ADP + UDP + D-fructose-1,6-bisphosphate (rxn31652, EC 2.7.1.11)
- ITP + D-fructose-6-phosphate => ADP + IDP + D-fructose-1,6-bisphosphate (rxn31653, EC 2.7.1.11)
Consumed in:
- H2O + D-fructose-1,6-bisphosphate => Phosphate + D-fructose-6-phosphate (rxn00549, EC 3.1.3.11)
- D-fructose-1,6-bisphosphate <=> Glycerone-phosphate + Glyceraldehyde3-phosphate (rxn00786, EC 4.1.2.13)
- H2O + D-fructose-1,6-bisphosphate => Phosphate + D-fructose-1-phosphate (rxn01491, EC 3.1.3.68)
- NAD + D-fructose-1,6-bisphosphate <=> NADH + H+ + 4-ketofructose 1,6-bisphosphate (rxn10520)
- D-fructose-1,6-bisphosphate => Glycerone-phosphate + sn-glycero-3-Phospho-1-inositol (rxn30127)
- D-fructose-1,6-bisphosphate + 2-Oxopropanal <=> Glyceraldehyde3-phosphate + 6-deoxy-5-ketofructose 1-phosphate (rxn39985, EC 2.2.1.11)